Acetylcysteine (part 16 of 23)
Homo sapiens, Comparative Toxicogenomics Database, MeSH D000111

- Acetylcysteine inhibits the reaction [[HRAS protein mutant form results in increased susceptibility to sodium arsenite] which affects cellular response to DNA damage stimulus], in Urinary Bladder, Epithelium, Cells, Cultured (PMID 25199681)
- Acetylcysteine inhibits the reaction [Hydrogen Peroxide results in increased cellular response to DNA damage stimulus], in HeLa Cells (PMID 28343997)
- Acetylcysteine inhibits the reaction [Hydrogen Peroxide results in increased cellular response to DNA damage stimulus], in Stomach, Cell Line, Tumor (PMID 31715134)
- Acetylcysteine inhibits the reaction [[Hydrogen Peroxide results in increased cellular response to DNA damage stimulus] which affects organelle inheritance], in HeLa Cells (PMID 28343997)
- Acetylcysteine inhibits the reaction [Particulate Matter results in increased cellular response to DNA damage stimulus], in Neurons, Cell Line, Tumor (PMID 28153600)
- Acetylcysteine inhibits the reaction [sodium arsenite results in increased cellular response to DNA damage stimulus], in HCT116 Cells (PMID 28690196)
- Acetylcysteine inhibits the reaction [usnic acid results in increased cellular response to DNA damage stimulus], in Stomach, Cell Line, Tumor (PMID 31715134)
- [Acetylcysteine results in increased susceptibility to Glucose] which results in increased cellular response to DNA damage stimulus, in Hep G2 Cells (PMID 32942007)
- Acetylcysteine results in decreased cellular response to inorganic substance, in Bronchi, Epithelial Cells, Cell Line (PMID 29753051)
- [Acetylcysteine results in decreased cellular response to inorganic substance] which results in decreased susceptibility to Particulate Matter, in Bronchi, Epithelial Cells, Cell Line (PMID 29753051)
- Acetylcysteine results in decreased cellular response to ionizing radiation, in Lung, Cell Line, Tumor (PMID 24750999)
- Acetylcysteine inhibits the reaction [arsenite results in increased cellular response to radiation], in Cell Line, Tumor (PMID 28739695)
- Acetylcysteine inhibits the reaction [[[Cisplatin results in increased cellular response to xenobiotic stimulus] which results in increased release from viral latency] which results in increased viral DNA genome replication], in Hep G2 Cells (PMID 30550853)
- Acetylcysteine inhibits the reaction [[8-((4-chlorophenyl)thio)cyclic-3',5'-AMP affects cellular response to X-ray] which results in decreased cleavage of PARP1 protein], in Blood, Cell Line, Tumor (PMID 38042493)
- Acetylcysteine inhibits the reaction [[8-((4-chlorophenyl)thio)cyclic-3',5'-AMP affects cellular response to X-ray] which results in decreased membrane depolarization], in Blood, Cell Line, Tumor, Mitochondria (PMID 38042493)
- Acetylcysteine inhibits the reaction [[8-((4-chlorophenyl)thio)cyclic-3',5'-AMP affects cellular response to X-ray] which results in increased abundance of Reactive Oxygen Species], in Blood, Cell Line, Tumor (PMID 38042493)
- Acetylcysteine inhibits the reaction [[Colforsin affects cellular response to X-ray] which results in increased abundance of Reactive Oxygen Species], in Blood, Cell Line, Tumor (PMID 38042493)
- Acetylcysteine results in decreased cellular response to X-ray, in Neurons, Cell Line, Tumor (PMID 36796651)
- [Acetylcysteine results in decreased cellular response to X-ray] which affects reactive oxygen species metabolic process, in Neurons, Cell Line, Tumor (PMID 36796651)
- [[Acetylcysteine results in decreased cellular response to X-ray] which affects reactive oxygen species metabolic process] which results in decreased abundance of Reactive Oxygen Species, in Neurons, Cell Line, Tumor (PMID 36796651)
- [Acetylcysteine results in decreased cellular response to X-ray] which results in decreased cleavage of CASP3 protein, in Neurons, Cell Line, Tumor (PMID 36796651)
- [Acetylcysteine results in decreased cellular response to X-ray] which results in decreased expression of BAX protein, in Neurons, Cell Line, Tumor (PMID 36796651)
- [Acetylcysteine results in decreased cellular response to X-ray] which results in decreased expression of CYBB protein, in Neurons, Cell Line, Tumor (PMID 36796651)
- [Acetylcysteine results in decreased cellular response to X-ray] which results in decreased expression of NOS2 protein, in Neurons, Cell Line, Tumor (PMID 36796651)
- [Acetylcysteine results in decreased cellular response to X-ray] which results in decreased expression of SLC1A1 protein, in Neurons, Cell Line, Tumor (PMID 36796651)
- [Acetylcysteine results in decreased cellular response to X-ray] which results in decreased expression of TP53 protein, in Neurons, Cell Line, Tumor (PMID 36796651)
- [Acetylcysteine results in decreased cellular response to X-ray] which results in increased expression of BCL2 protein, in Neurons, Cell Line, Tumor (PMID 36796651)
- [Acetylcysteine results in decreased cellular response to X-ray] which results in increased glutathione peroxidase activity, in Neurons, Cell Line, Tumor (PMID 36796651)
- [Acetylcysteine results in decreased cellular response to X-ray] which results in increased superoxide dismutase activity, in Neurons, Cell Line, Tumor (PMID 36796651)
- Acetylcysteine inhibits the reaction [Doxorubicin results in increased cellular senescence], in MCF-7 Cells (PMID 22927544)
- Acetylcysteine inhibits the reaction [Doxorubicin results in increased cellular senescence], in HCT116 Cells (PMID 22927544)
- Acetylcysteine inhibits the reaction [palbociclib results in increased cellular senescence], in Bone and Bones, Cell Line, Tumor (PMID 22094256)
- Acetylcysteine inhibits the reaction [sodium arsenite results in decreased cholesterol efflux], in THP-1 Cells, Macrophages (PMID 31150806)
- Acetylcysteine inhibits the reaction [[Valproic Acid affects cholesterol metabolic process] which results in increased abundance of Cholesterol], in Hepatocytes, Cell Line (PMID 33007364)
- Acetylcysteine results in decreased cilium assembly, in HeLa Cells (PMID 33526986)
- Acetylcysteine inhibits the reaction [Acrolein results in increased cysteine-type endopeptidase activity], in Cornea, Stromal Cells, Fibroblasts, Cells, Cultured (PMID 33421550)
- Acetylcysteine inhibits the reaction [discretamine results in increased cysteine-type endopeptidase activity], in Colon, Cell Line, Tumor (PMID 32590070)
- Acetylcysteine inhibits the reaction [discretamine results in increased cysteine-type endopeptidase activity], in HT29 Cells (PMID 32590070)
- Acetylcysteine inhibits the reaction [ginsenoside Rk1 results in increased cytochrome c biosynthetic process], in Breast, Cell Line, Tumor (PMID 30797898)
- Acetylcysteine inhibits the reaction [Hydrogen Peroxide results in decreased cytokinesis], in HeLa Cells (PMID 28343997)
- Acetylcysteine inhibits the reaction [[Hydrogen Peroxide results in decreased cytokinesis] which affects organelle inheritance], in HeLa Cells (PMID 28343997)
- Acetylcysteine inhibits the reaction [[25-hydroxycholesterol results in increased detection of oxidative stress] which results in increased abundance of 5-(6'-triphenylphosphoniumhexyl)-5,6-dihydro-6-phenyl-3,8-phenanthridinediammine], in Trophoblasts, Cell Line, Transformed, Mitochondria (PMID 39197811)
- Acetylcysteine inhibits the reaction [[6-iodo-5-hydroxy-eicosatrienoic acid, delta-lactone results in increased detection of oxidative stress] which results in increased abundance of Reactive Oxygen Species], in Thyroid Epithelial Cells, Cell Line, Tumor, Intracellular Space (PMID 28993239)
- Acetylcysteine inhibits the reaction [[6-iodo-5-hydroxy-eicosatrienoic acid, delta-lactone results in increased detection of oxidative stress] which results in increased abundance of Reactive Oxygen Species], in Thyroid Gland, Cell Line, Tumor, Intracellular Space (PMID 28993239)
- Acetylcysteine inhibits the reaction [[arsenite affects detection of oxidative stress] which results in increased abundance of Reactive Oxygen Species], in Bronchi, Epithelial Cells, Cell Line, Intracellular Space (PMID 32030632)
- Acetylcysteine inhibits the reaction [[bisphenol A results in increased detection of oxidative stress] which results in increased abundance of Reactive Oxygen Species], in Insulin-Secreting Cells, Cell Line, Transformed (PMID 35461094)
- Acetylcysteine inhibits the reaction [[[Cadmium Chloride results in increased abundance of Cadmium] which results in increased detection of oxidative stress] which results in increased abundance of Reactive Oxygen Species], in Kidney Tubules, Proximal, Cell Line, Transformed, Mitochondria (PMID 35413622)
- Acetylcysteine inhibits the reaction [[Diethylhexyl Phthalate results in increased detection of oxidative stress] which results in increased abundance of Reactive Oxygen Species], in Thyroid Gland, Epithelial Cells, Cell Line, Transformed (PMID 28065941)
- Acetylcysteine inhibits the reaction [[Endosulfan results in increased detection of oxidative stress] which results in increased abundance of Malondialdehyde], in Kidney, Mesangial Cells (PMID 34856488)
- Acetylcysteine inhibits the reaction [[Glycyrrhizic Acid results in increased detection of oxidative stress] which results in increased abundance of Reactive Oxygen Species], in Cervix Uteri, Cell Line, Tumor, Intracellular Space (PMID 35844403)
- Acetylcysteine inhibits the reaction [[Imatinib Mesylate results in increased detection of oxidative stress] which results in decreased abundance of Glutathione], in Hep G2 Cells (PMID 35190838)
- Acetylcysteine inhibits the reaction [[Imatinib Mesylate results in increased detection of oxidative stress] which results in increased abundance of Reactive Oxygen Species], in Hep G2 Cells (PMID 35190838)
- Acetylcysteine inhibits the reaction [[Imatinib Mesylate results in increased detection of oxidative stress] which results in increased mitochondrial depolarization], in Hep G2 Cells, Mitochondria (PMID 35190838)
- Acetylcysteine inhibits the reaction [intybin results in increased detection of oxidative stress], in Neuroglia, Cell Line, Tumor (PMID 33322048)
- Acetylcysteine inhibits the reaction [Organometallic Compounds results in increased detection of oxidative stress], in HeLa Cells (PMID 24905917)
- Acetylcysteine inhibits the reaction [[Organoselenium Compounds binds to Copper] which results in increased detection of oxidative stress], in Bone and Bones, Cell Line, Tumor (PMID 25167922)
- Acetylcysteine inhibits the reaction [[Organoselenium Compounds binds to Copper] which results in increased detection of oxidative stress], in HeLa Cells (PMID 25167922)
- Acetylcysteine inhibits the reaction [Organoselenium Compounds results in increased detection of oxidative stress], in HeLa Cells (PMID 24905917)
- Acetylcysteine inhibits the reaction [[ovatodiolide results in increased detection of oxidative stress] which results in increased abundance of Reactive Oxygen Species], in K562 Cells, Intracellular Space (PMID 38000454)
- Acetylcysteine inhibits the reaction [[Particulate Matter results in increased detection of oxidative stress] which results in increased abundance of Reactive Oxygen Species], in HaCaT Cells (PMID 39547318)
- Acetylcysteine inhibits the reaction [Pyruvaldehyde results in increased detection of oxidative stress], in Hep G2 Cells (PMID 22917016)
- Acetylcysteine inhibits the reaction [Resveratrol results in increased detection of oxidative stress], in Human Umbilical Vein Endothelial Cells, Cells, Cultured (PMID 25656643)
- Acetylcysteine inhibits the reaction [5-nitroso-8-quinolinol results in increased DNA catabolic process], in Breast, Cell Line, Tumor (PMID 16497787)
- Acetylcysteine inhibits the reaction [Antimycin A results in increased DNA catabolic process], in Adipose Tissue, Mesenchymal Stem Cells, Cells, Cultured (PMID 35430258)
- Acetylcysteine inhibits the reaction [Vorinostat results in increased DNA catabolic process], in Myeloid Cells, Cell Line, Tumor (PMID 21695163)
- Acetylcysteine inhibits the reaction [fenpyroximate results in increased DNA catabolic process, endonucleolytic], in HCT116 Cells (PMID 36933581)
- Acetylcysteine inhibits the reaction [Particulate Matter results in increased DNA hypomethylation], in Neural Stem Cells, Cell Line, Tumor (PMID 27624276)
- Acetylcysteine inhibits the reaction [sodium arsenite results in increased DNA hypomethylation], in THP-1 Cells, Macrophages (PMID 31150806)
- Acetylcysteine inhibits the reaction [Particulate Matter affects DNA methylation], in Neurons, Cell Line, Tumor (PMID 28153600)
- Acetylcysteine inhibits the reaction [Chlorpyrifos results in increased DNA modification], in Bronchi, Epithelial Cells, Cell Line (PMID 29359425)
- Acetylcysteine inhibits the reaction [[Chlorpyrifos results in increased DNA modification] which results in increased oxidation of Purines], in Bronchi, Epithelial Cells, Cell Line (PMID 29359425)
- Acetylcysteine inhibits the reaction [[Chlorpyrifos results in increased DNA modification] which results in increased oxidation of Pyrimidines], in Bronchi, Epithelial Cells, Cell Line (PMID 29359425)
- Acetylcysteine inhibits the reaction [Docosahexaenoic Acids results in increased DNA modification], in Lung, Epithelial Cells, Cell Line, Tumor (PMID 26381084)
- Acetylcysteine inhibits the reaction [Eicosapentaenoic Acid results in increased DNA modification], in Lung, Epithelial Cells, Cell Line, Tumor (PMID 26381084)
- Acetylcysteine inhibits the reaction [Glyphosate results in increased DNA modification], in Bronchi, Epithelial Cells, Cell Line (PMID 29359425)
- Acetylcysteine inhibits the reaction [[Glyphosate results in increased DNA modification] which results in increased oxidation of Purines], in Bronchi, Epithelial Cells, Cell Line (PMID 29359425)
- Acetylcysteine inhibits the reaction [[Glyphosate results in increased DNA modification] which results in increased oxidation of Pyrimidines], in Bronchi, Epithelial Cells, Cell Line (PMID 29359425)
- Acetylcysteine inhibits the reaction [[Iron co-treated with Ascorbic Acid] results in increased DNA modification], in Lung, Epithelial Cells, Cell Line, Tumor (PMID 26381084)
- Acetylcysteine inhibits the reaction [27-hydroxycholesterol results in increased endothelial tube morphogenesis], in Human Umbilical Vein Endothelial Cells (PMID 27856279)
- Acetylcysteine inhibits the reaction [Arsenic Trioxide results in decreased epithelial cell-cell adhesion], in Bronchi, Epithelial Cells, Cell Line (PMID 32683294)
- Acetylcysteine inhibits the reaction [di-n-propyldithiocarbamate results in decreased epithelial to mesenchymal transition], in Stomach, Cell Line, Tumor (PMID 32687844)
- Acetylcysteine inhibits the reaction [hydroquinone inhibits the reaction [Hemin results in increased erythrocyte differentiation]], in K562 Cells (PMID 24709103)
- Acetylcysteine inhibits the reaction [9,10-phenanthrenequinone results in decreased establishment of endothelial barrier], in Brain, Microvessels, Endothelial Cells (PMID 34391839)
- Acetylcysteine inhibits the reaction [9,10-phenanthrenequinone results in decreased establishment of endothelial barrier], in Brain, Aorta, Endothelial Cells (PMID 34391839)
- Acetylcysteine inhibits the reaction [[bisphenol A affects fatty acid homeostasis] which results in increased uptake of and results in increased abundance of Fatty Acids], in Liver (PMID 35622622)
- Acetylcysteine inhibits the reaction [erastin results in increased ferroptosis], in Bone and Bones, Cell Line, Tumor (PMID 24439385)
- Acetylcysteine affects the reaction [[Plant Extracts affects mitotic cell cycle] which affects G0 to G1 transition], in Tongue, Cell Line, Tumor (PMID 31157515)
- Acetylcysteine inhibits the reaction [[10'(Z),13'(E),15'(E)-heptadecatrienylhydroquinone affects mitotic cell cycle process] which affects G0 to G1 transition], in Hepatocytes, Cell Line, Tumor (PMID 23088786)
- Acetylcysteine inhibits the reaction [[Aluminum Chloride affects mitotic cell cycle process] which results in increased G0 to G1 transition], in Osteoblasts, Cell Line (PMID 36154299)
- Acetylcysteine inhibits the reaction [[Plant Extracts affects mitotic cell cycle] which affects G0 to G1 transition], in Gingiva, Cell Line, Tumor (PMID 31157515)
- Acetylcysteine inhibits the reaction [[3-phenoxybenzoic acid affects negative regulation of mitotic cell cycle] which results in decreased G2/M transition of mitotic cell cycle], in HL-60 Cells (PMID 29945211)
- Acetylcysteine inhibits the reaction [[butein affects mitotic cell cycle process] which results in increased G2/M transition of mitotic cell cycle], in Bone and Bones, Cell Line, Tumor (PMID 35130734)
- Acetylcysteine inhibits the reaction [[cypermethrin affects negative regulation of mitotic cell cycle] which results in decreased G2/M transition of mitotic cell cycle], in HL-60 Cells (PMID 29945211)
- Acetylcysteine inhibits the reaction [[Plant Extracts affects mitotic cell cycle] which results in increased G2/M transition of mitotic cell cycle], in Tongue, Cell Line, Tumor (PMID 31157515)
- Acetylcysteine inhibits the reaction [[Plant Extracts affects mitotic cell cycle] which results in increased G2/M transition of mitotic cell cycle], in Gingiva, Cell Line, Tumor (PMID 31157515)
- Acetylcysteine inhibits the reaction [[tomentosin results in increased negative regulation of mitotic cell cycle] which results in increased G2/M transition of mitotic cell cycle], in Bone and Bones, Cell Line, Tumor (PMID 30917517)
- [Acetylcysteine co-treated with ascorbate-2-phosphate] affects gap junction-mediated intercellular transport, in Granulosa Cells, Cells, Cultured (PMID 32610363)
- bisphenol A affects the reaction [[Acetylcysteine co-treated with ascorbate-2-phosphate] affects gap junction-mediated intercellular transport], in Granulosa Cells, Cells, Cultured (PMID 32610363)
- Fulvestrant affects the reaction [bisphenol A affects the reaction [[Acetylcysteine co-treated with ascorbate-2-phosphate] affects gap junction-mediated intercellular transport]], in Granulosa Cells, Cells, Cultured (PMID 32610363)
- Acetylcysteine inhibits the reaction [2,3',4,4',5-pentachlorobiphenyl results in increased glucose catabolic process to lactate], in Liver, Cell Line, Tumor, Extracellular Space (PMID 31251971)
- Acetylcysteine inhibits the reaction [Arsenic Trioxide results in decreased glutathione biosynthetic process], in HT29 Cells (PMID 28115242)
- Acetylcysteine inhibits the reaction [chromium hexavalent ion results in decreased glutathione biosynthetic process], in Kidney Tubules, Proximal, Epithelial Cells, Cell Line (PMID 30236763)
- Acetylcysteine inhibits the reaction [Cobalt analog results in decreased glutathione biosynthetic process], in MCF-7 Cells (PMID 28024936)
- Acetylcysteine inhibits the reaction [DDT results in decreased glutathione biosynthetic process], in Hep G2 Cells (PMID 24820114)
- Acetylcysteine inhibits the reaction [Ethacrynic Acid results in decreased glutathione biosynthetic process], in HCT116 Cells (PMID 25817893)
- Acetylcysteine inhibits the reaction [ganoderic acid analog results in decreased glutathione biosynthetic process], in HeLa Cells (PMID 26282491)
- Acetylcysteine inhibits the reaction [ganoderic acid T analog results in decreased glutathione biosynthetic process], in HeLa Cells (PMID 26282491)
- Acetylcysteine inhibits the reaction [ganoderic acid T results in decreased glutathione biosynthetic process], in HeLa Cells (PMID 26282491)
- Acetylcysteine inhibits the reaction [[Hydrogen Peroxide affects glutathione biosynthetic process] which results in increased abundance of Glutathione], in Retinal Pigment Epithelium, Cell Line (PMID 31157476)
- Acetylcysteine inhibits the reaction [Smoke analog results in decreased glutathione biosynthetic process], in Lung, Cell Line (PMID 28108387)
- Acetylcysteine inhibits the reaction [Sodium Fluoride results in decreased glutathione biosynthetic process], in Lung, Cell Line, Tumor (PMID 28012895)
- Acetylcysteine results in increased glutathione biosynthetic process, in K562 Cells (PMID 24998639)
- Acetylcysteine results in increased glutathione biosynthetic process, in Amnion, Cells, Cultured (PMID 9545559)
- Acetylcysteine results in increased glutathione biosynthetic process, in Bronchi, Epithelial Cells (PMID 28790194)
- Acetylcysteine results in increased glutathione biosynthetic process, in Urothelium, Epithelial Cells, Cell Line, Transformed (PMID 23954263)
- Acetylcysteine affects glutathione metabolic process, in Retina, Cell Line, Tumor (PMID 25246272)
- Acetylcysteine affects glutathione metabolic process, in HaCaT Cells (PMID 31004932)
- Acetylcysteine affects glutathione metabolic process, in Stomach, Epithelial Cells, Cell Line (PMID 15916778)
- [Acetylcysteine affects glutathione metabolic process] which results in increased abundance of Glutathione, in Retina, Cell Line, Tumor (PMID 25246272)
- [Acetylcysteine affects glutathione metabolic process] which results in increased abundance of Glutathione, in HaCaT Cells (PMID 31004932)
- [Acetylcysteine affects glutathione metabolic process] which results in increased abundance of Glutathione, in Stomach, Epithelial Cells, Cell Line (PMID 15916778)
- Acetylcysteine inhibits the reaction [[Acetaminophen affects glutathione metabolic process] which results in decreased abundance of Glutathione], in Hep G2 Cells (PMID 26801986)
- Acetylcysteine inhibits the reaction [[Acrolein affects glutathione metabolic process] which results in decreased abundance of Glutathione], in Cornea, Stromal Cells, Fibroblasts, Cells, Cultured (PMID 33421550)
- Acetylcysteine inhibits the reaction [[arsenite affects glutathione metabolic process] which results in decreased abundance of Glutathione], in Bronchi, Epithelial Cells, Cell Line (PMID 32030632)
- Acetylcysteine inhibits the reaction [Chlorpyrifos affects glutathione metabolic process], in Lymphocytes, Cell Line, Tumor (PMID 26257840)
- Acetylcysteine inhibits the reaction [[Chlorpyrifos affects glutathione metabolic process] which results in decreased abundance of Glutathione], in Lymphocytes, Cell Line, Tumor (PMID 26257840)
- Acetylcysteine inhibits the reaction [Fenretinide affects glutathione metabolic process], in Retina, Cell Line, Tumor (PMID 25246272)
- Acetylcysteine inhibits the reaction [[Fenretinide affects glutathione metabolic process] which results in decreased abundance of Glutathione], in Retina, Cell Line, Tumor (PMID 25246272)
- Acetylcysteine inhibits the reaction [[Imatinib Mesylate affects glutathione metabolic process] which results in decreased abundance of Glutathione], in Hep G2 Cells (PMID 35190838)
- Acetylcysteine inhibits the reaction [[parthenolide affects glutathione metabolic process] which results in decreased abundance of Glutathione Disulfide], in Hep G2 Cells (PMID 36591540)
- Acetylcysteine inhibits the reaction [[parthenolide affects glutathione metabolic process] which results in increased abundance of Glutathione], in Hep G2 Cells (PMID 36591540)
- Acetylcysteine inhibits the reaction [Particulate Matter results in increased glutathione metabolic process], in Neural Stem Cells, Cell Line, Tumor (PMID 27624276)
- Acetylcysteine inhibits the reaction [sodium arsenite affects glutathione metabolic process], in Kidney Tubules, Proximal, Epithelial Cells, Cell Line (PMID 24961358)
- Acetylcysteine inhibits the reaction [sodium arsenite affects glutathione metabolic process], in Bronchi, Epithelial Cells, Cell Line, Transformed (PMID 27774770)
- Acetylcysteine inhibits the reaction [[sodium arsenite affects glutathione metabolic process] which results in decreased abundance of Glutathione], in Bronchi, Epithelial Cells, Cell Line, Transformed (PMID 27774770)
- Acetylcysteine inhibits the reaction [[Valproic Acid affects glutathione metabolic process] which results in decreased abundance of Glutathione], in Hepatocytes, Cell Line (PMID 33007364)
- [sodium arsenite co-treated with Acetylcysteine] affects glutathione metabolic process, in HaCaT Cells (PMID 31004932)
- [[sodium arsenite co-treated with Acetylcysteine] affects glutathione metabolic process] which results in increased abundance of Glutathione, in HaCaT Cells (PMID 31004932)
- Acetylcysteine inhibits the reaction [Acrolein promotes the reaction [Lipopolysaccharides results in decreased glutathione peroxidase activity]], in Human Umbilical Vein Endothelial Cells (PMID 36055550)
- Acetylcysteine inhibits the reaction [Acrolein results in decreased glutathione peroxidase activity], in Human Umbilical Vein Endothelial Cells (PMID 36055550)
- Acetylcysteine inhibits the reaction [ganoderic acid analog results in decreased glutathione peroxidase activity], in HeLa Cells (PMID 26282491)
- Acetylcysteine inhibits the reaction [ganoderic acid T analog results in decreased glutathione peroxidase activity], in HeLa Cells (PMID 26282491)
- Acetylcysteine inhibits the reaction [ganoderic acid T results in decreased glutathione peroxidase activity], in HeLa Cells (PMID 26282491)
- Acetylcysteine inhibits the reaction [Lipopolysaccharides promotes the reaction [Acrolein results in decreased glutathione peroxidase activity]], in Human Umbilical Vein Endothelial Cells (PMID 36055550)
- Acetylcysteine inhibits the reaction [Malathion results in decreased glutathione peroxidase activity], in Astrocytes, Cells, Cultured (PMID 30769050)
- Acetylcysteine inhibits the reaction [Propofol results in decreased glutathione peroxidase activity], in Brain, Cell Line, Tumor (PMID 28804952)
- Acetylcysteine inhibits the reaction [Sodium Fluoride results in decreased glutathione peroxidase activity], in Lung, Cell Line, Tumor (PMID 28012895)
- Acetylcysteine inhibits the reaction [[DDT affects glycolytic process] which results in increased abundance of Lactic Acid], in HCT116 Cells (PMID 31724279)
- Acetylcysteine inhibits the reaction [[DDT affects glycolytic process] which results in increased abundance of Lactic Acid], in Colon, Cell Line, Tumor (PMID 31724279)
- Acetylcysteine inhibits the reaction [[DDT affects glycolytic process] which results in increased metabolism of Glucose], in HCT116 Cells (PMID 31724279)
- Acetylcysteine inhibits the reaction [[DDT affects glycolytic process] which results in increased metabolism of Glucose], in Colon, Cell Line, Tumor (PMID 31724279)
- Acetylcysteine inhibits the reaction [hydroquinone inhibits the reaction [Hemin results in increased hemoglobin biosynthetic process]], in K562 Cells (PMID 24709103)
- Acetylcysteine inhibits the reaction [[[Dimethyl Sulfoxide results in increased hepatocyte differentiation] which results in decreased susceptibility to Diclofenac] affects the reaction [Diclofenac results in increased activity of CASP8 protein]], in Hepatocytes, Cell Line (PMID 27313093)
- Acetylcysteine inhibits the reaction [[[Dimethyl Sulfoxide results in increased hepatocyte differentiation] which results in decreased susceptibility to Diclofenac] affects the reaction [[TNF protein co-treated with Diclofenac] results in increased activity of CASP8 protein]], in Hepatocytes, Cell Line (PMID 27313093)
- Acetylcysteine inhibits the reaction [TNF protein inhibits the reaction [[[Dimethyl Sulfoxide results in increased hepatocyte differentiation] which results in decreased susceptibility to Diclofenac] inhibits the reaction [Diclofenac results in increased activity of CASP8 protein]]], in Hepatocytes, Cell Line (PMID 27313093)
- Acetylcysteine inhibits the reaction [1-(4-(furo(2,3-b)quinolin-4-ylamino)phenyl)ethanone results in increased histone H3-K4 trimethylation], in Stomach, Cell Line, Tumor (PMID 33246054)
- Acetylcysteine inhibits the reaction [diallyl trisulfide results in decreased homotypic cell-cell adhesion], in A549 Cells (PMID 38821455)
- Acetylcysteine inhibits the reaction [diallyl trisulfide results in decreased homotypic cell-cell adhesion], in Lung, Cell Line, Tumor (PMID 38821455)
- Acetylcysteine inhibits the reaction [copper (N-2-hydroxyacetophenone)glycinate results in increased hydrogen peroxide biosynthetic process], in T-Lymphocytes, Cell Line, Tumor (PMID 21409205)
- Acetylcysteine inhibits the reaction [Omeprazole results in increased hydrogen peroxide biosynthetic process], in Fetus, Lung, Endothelial Cells, Cells, Cultured (PMID 27725188)
- Acetylcysteine inhibits the reaction [Propofol results in increased hydrogen peroxide biosynthetic process], in Brain, Cell Line, Tumor (PMID 28804952)
- Acetylcysteine inhibits the reaction [[Chlorpyrifos affects hydrogen peroxide metabolic process] which results in increased abundance of Hydrogen Peroxide], in MCF-7 Cells (PMID 33930485)
- Acetylcysteine inhibits the reaction [[Chlorpyrifos affects hydrogen peroxide metabolic process] which results in increased abundance of Hydrogen Peroxide], in Breast, Cell Line, Tumor (PMID 33930485)
- Acetylcysteine inhibits the reaction [1-Methyl-4-phenylpyridinium promotes the reaction [Hydrogen Peroxide results in increased inorganic cation import across plasma membrane]], in Neural Stem Cells, Cell Line, Tumor (PMID 27957685)
- Acetylcysteine inhibits the reaction [Antimony results in increased iron import into cell], in Kidney Cortex, Kidney Tubules, Proximal, Epithelial Cells, Cell Line (PMID 38097005)
